Regulation of glomerular filtration enabled by osbpl7 Drer
Organism: Danio rerio
Type: Gene Ontology causal activity model
Gene products: osbpl7

Activities:
1. activity of osbpl7 [mutant phenotype: PMID 38961844]
   is causally upstream of or within regulation of glomerular filtration [mutant phenotype: PMID 38961844]